MNXR109017: UDP-N-acetyl-D-glucosamine:2,6-bis(N-acetyl-beta-D-glucosaminyl)-alpha-D-mannosyl-glycoprotein 4-beta-N-acetyl-D-glucosaminyltransferase

Reaction: UDP + N-Acetyl-beta-D-glucosaminyl-1,6-(N-acetyl-beta-D-glucosaminyl-1,2)-(N-acetyl-beta-D-glucosaminyl-1,4)-alpha-D-mannosyl-R = UDP-N-acetyl-alpha-D-glucosamine + N-Acetyl-beta-D-glucosaminyl-1,6-(N-acetyl-beta-D-glucosaminyl-1,2)-alpha-D-mannosyl-R
Not balanced or not checked.
Compounds:
- UDP (MNXM1102128; chebi:58223), C9H11N2O12P2, charge -3, SMILES O=C1C=CN([C@@H]2O[C@H](COP(=O)([O-])OP(=O)([O-])[O-])[C@@H](O)[C@H]2O)C(=O)N1
- N-Acetyl-beta-D-glucosaminyl-1,6-(N-acetyl-beta-D-glucosaminyl-1,2)-(N-acetyl-beta-D-glucosaminyl-1,4)-alpha-D-mannosyl-R (MNXM737261; keggC:C04934), C30H50N3O21*, charge 0, SMILES [*]O[C@H]1O[C@H](CO[C@@H]2O[C@H](CO)[C@@H](O)[C@H](O)[C@H]2NC(C)=O)[C@@H](O[C@@H]2O[C@H](CO)[C@@H](O)[C@H](O)[C@H]2NC(C)=O)[C@H](O)[C@@H]1O[C@@H]1O[C@H](CO)[C@@H](O)[C@H](O)[C@H]1NC(C)=O
- UDP-N-acetyl-alpha-D-glucosamine (MNXM1104529; chebi:57705), C17H25N3O17P2, charge -2, SMILES CC(=O)N[C@H]1[C@@H](OP(=O)([O-])OP(=O)([O-])OC[C@H]2O[C@@H](N3C=CC(=O)NC3=O)[C@H](O)[C@@H]2O)O[C@H](CO)[C@@H](O)[C@@H]1O
- N-Acetyl-beta-D-glucosaminyl-1,6-(N-acetyl-beta-D-glucosaminyl-1,2)-alpha-D-mannosyl-R (MNXM737630; keggC:C04906), C22H37N2O16*, charge 0, SMILES [*]O[C@H]1O[C@H](CO[C@@H]2O[C@H](CO)[C@@H](O)[C@H](O)[C@H]2NC(C)=O)[C@@H](O)[C@H](O)[C@@H]1O[C@@H]1O[C@H](CO)[C@@H](O)[C@H](O)[C@H]1NC(C)=O
EC numbers: 2.4.1.201 (alpha-1,6-mannosyl-glycoprotein 4-beta-N-acetylglucosaminyltransferase)

The same reaction in each source database:
- KEGG R04642 (UDP-N-acetyl-D-glucosamine:2,6-bis(N-acetyl-beta-D-glucosaminyl)-alpha-D-mannosyl-glycoprotein 4-beta-N-acetyl-D-glucosaminyltransferase): UDP-N-acetyl-alpha-D-glucosamine + N-Acetyl-beta-D-glucosaminyl-1,6-(N-acetyl-beta-D-glucosaminyl-1,2)-alpha-D-mannosyl-R <=> UDP + N-Acetyl-beta-D-glucosaminyl-1,6-(N-acetyl-beta-D-glucosaminyl-1,2)-(N-acetyl-beta-D-glucosaminyl-1,4)-alpha-D-mannosyl-R
- ModelSEED rxn03177 (UDP-N-acetyl-D-glucosamine:2,6-bis(N-acetyl-beta-D-glucosaminyl)-alpha-D-mannosyl-glycoprotein 4-beta-N-acetyl-D-glucosaminyltransferase; 4-beta-N-acetyl-D-glucosaminyltransferase; R04642; UDP-N-acetyl-D-glucosamine:2,6-bis(N-acetyl-beta-D-glucosaminyl)-; alpha-D-mannosyl-glycoprotein): UDP-N-acetylglucosamine + 2,6-Bis(N-acetyl-beta-D-glucosaminyl)-alpha-D-mannosyl-R = UDP + 2,4,6-Tris(N-acetyl-beta-D-glucosaminyl)-alpha-D-mannosyl-R
